MNXR141736: feruloyl esterase

Reaction: trans-methylferulate (MNXM113643) + H2O (WATER) = H(+) (MNXM1) + (E)-ferulate (MNXM573) + methanol (MNXM729799)
Mass and charge balanced.
EC numbers: 3.1.1.73 (feruloyl esterase)

The same reaction in each source database:
- SABIO-RK 7119: H2O + Methyl ferulate = Methanol + Ferulate
